Type: protein
Organism: Homo sapiens

Curated causal relations that act on it:
DNMT1 (DNA (cytosine-5)-methyltransferase 1) represses the expression of [this protein] by transcriptional regulation (indirect).
  Evidence (PMID 20889550; Homo sapiens, A-549 cell): A virus or dsRNA in human PBMCs from healthy volunteers. We demonstrate that the NF-κB and CREB pathways play key roles in the activation of IL-32 production in response to influenza virus infection in A549 human lung epithelial cells. Overexpression assays combined with RNA interference show that DNA methyltransferases DNMT1 and DNMT3b are critical for [this protein] promoter methylation and gene silencing before viral infection.

DNMT3B (DNA (cytosine-5)-methyltransferase 3B) represses the expression of [this protein] by transcriptional regulation (indirect).
  Evidence (PMID 20889550; Homo sapiens, A-549 cell): A virus or dsRNA in human PBMCs from healthy volunteers. We demonstrate that the NF-κB and CREB pathways play key roles in the activation of IL-32 production in response to influenza virus infection in A549 human lung epithelial cells. Overexpression assays combined with RNA interference show that DNA methyltransferases DNMT1 and DNMT3b are critical for [this protein] promoter methylation and gene silencing before viral infection.

Regulated entity: IL32
Identifier: P24001
Protein name: Interleukin-32